GlycolysisGluconeogenesis in Escherichia coli
Subsystem of Zhuang2011 - Ecoli FBA with membrane economics (BioModels MODEL1105030000), a genome-scale metabolic model of Escherichia coli. It holds 22 reactions and 32 genes.

reaction | equation | compartment | EC | gene rule | PMID
ENO: enolase | D-Glycerate-2-phosphate <=> H2O + Phosphoenolpyruvate | cytoplasm | 4.2.1.11 | eno [b2779] | -
PYK: pyruvate kinase | ADP + H + Phosphoenolpyruvate => ATP + Pyruvate | cytoplasm | 2.7.1.40 | pykA [b1854] or pykF [b1676] | -
PDH: pyruvate dehydrogenase | Coenzyme-A + Nicotinamide-adenine-dinucleotide + Pyruvate => Acetyl-CoA + CO2 + Nicotinamide-adenine-dinucleotide--reduced | cytoplasm | 1.2.1, 1.2.1.51, 1.2.4.1 | aceE [b0114] and aceF [b0115] and lpd [b0116] | -
GAPD: glyceraldehyde 3 phosphate dehydrogenase | Glyceraldehyde-3-phosphate + Nicotinamide-adenine-dinucleotide + Phosphate <=> 3-Phospho-D-glyceroyl-phosphate + H + Nicotinamide-adenine-dinucleotide--reduced | cytoplasm | 1.2.1.12, 1.2.1.59 | gapA [b1779] | -
PGK: phosphoglycerate kinase | 3-Phospho-D-glycerate + ATP <=> 3-Phospho-D-glyceroyl-phosphate + ADP | cytoplasm | 2.7.2.3 | pgk [b2926] | -
PPS: phosphoenolpyruvate synthase | ATP + H2O + Pyruvate => AMP + 2 H + Phosphoenolpyruvate + Phosphate | cytoplasm | 2.7.9.2 | ppsA [b1702] | -
G1PPpp: Glucose 1 phosphatase | D-Glucose-1-phosphate + H2O => D-Glucose + Phosphate | periplasm | 3.1.3.10 | agp [b1002] | -
PGM: phosphoglycerate mutase | D-Glycerate-2-phosphate <=> 3-Phospho-D-glycerate | cytoplasm | 5.4.2.1, 5.4.2.11, 5.4.2.12 | gpmM [b3612] or ytjC [b4395] or gpmA [b0755] | -
F6PA: fructose 6 phosphate aldolase | D-Fructose-6-phosphate <=> Dihydroxyacetone + Glyceraldehyde-3-phosphate | cytoplasm | 4.1.2 | fsaA [b0825] or fsaB [b3946] | -
FBA: fructose bisphosphate aldolase | D-Fructose-1-6-bisphosphate <=> Dihydroxyacetone-phosphate + Glyceraldehyde-3-phosphate | cytoplasm | 4.1.2.13 | fbaB [b2097] or ydjI [b1773] or fbaA [b2925] | -
TPI: triose phosphate isomerase | Dihydroxyacetone-phosphate <=> Glyceraldehyde-3-phosphate | cytoplasm | 5.3.1.1 | tpiA [b3919] | -
FBP: fructose bisphosphatase | D-Fructose-1-6-bisphosphate + H2O => D-Fructose-6-phosphate + Phosphate | cytoplasm | 3.1.3.11 | glpX [b3925] or fbp [b4232] | -
PFK: phosphofructokinase | ATP + D-Fructose-6-phosphate => ADP + D-Fructose-1-6-bisphosphate + H | cytoplasm | 2.7.1.11 | pfkA [b3916] or pfkB [b1723] | -
PGI: glucose 6 phosphate isomerase | D-Glucose-6-phosphate <=> D-Fructose-6-phosphate | cytoplasm | 5.3.1.9 | pgi [b4025] | -
G6PP: glucose 6 phosphate phosphatase | D-Glucose-6-phosphate + H2O => D-Glucose + Phosphate | cytoplasm | 3.1.3.58, 3.1.3.9 | ybiV [b0822] | -
HEX1: hexokinase D glucoseATP | ATP + D-Glucose => ADP + D-Glucose-6-phosphate + H | cytoplasm | 2.7.1.1, 2.7.1.2 | glk [b2388] | -
GLBRAN2: 1 4 alpha glucan branching enzyme glycogen  bglycogen | Glycogen => branching-glycogen | cytoplasm | 2.4.1.18 | glgB [b3432] | -
GLCP2: glycogen phosphorylase | branching-glycogen + Phosphate => D-Glucose-1-phosphate | cytoplasm | 2.4.1.1 | malP [b3417] or glgP [b3428] | -
GLGC: glucose 1 phosphate adenylyltransferase | ATP + D-Glucose-1-phosphate + H => ADPglucose + Diphosphate | cytoplasm | 2.7.7.27 | glgC [b3430] | -
GLCS1: glycogen synthase ADPGlc | ADPglucose => ADP + Glycogen + H | cytoplasm | 2.4.1.21 | glgA [b3429] | -
GLCP: glycogen phosphorylase | Glycogen + Phosphate => D-Glucose-1-phosphate | cytoplasm | - | glgP [b3428] or malP [b3417] | -
GLDBRAN2: glycogen debranching enzyme bglycogen  glycogen | branching-glycogen => Glycogen | cytoplasm | 2.4.1.18 | glgX [b3431] | -